Candidate Homo sapiens genes, from OCR of the figure and alias matching: FLVCR1, PDC

Caption: Biosynthetic pathway of phenazine compounds.
Paper: Comparative Genomic and Metabolomic Analyses of Two Pseudomonas aeruginosa Strains With Different Antifungal Activities. Shumin Wang, et al. Front Microbiol. 2020;11:1841. PMC7412747, FIGURE 9
Pathway figure: Biosynthetic pathway of phenazine compounds
